Pathway figure: Synthesis of Crocin I and Crocin II by Multigene Stacking in Nicotiana benthamiana
Paper: Synthesis of Crocin I and Crocin II by Multigene Stacking in Nicotiana benthamiana. Lei Xie, et al. Int J Mol Sci. 2023 Sep;24(18):14139. PMC10532124, F1

Caption: The crocin biosynthetic pathway in Crocus sativus L. (pink) and Gardenia jasminoides (blue). PSY, phytoene synthase; PDS, phytoene desaturase; Z-ISO, ζ-carotene isomerase; ZDS, ζ-carotene desaturase; CRTISO, carotenoid isomerase; LCYB, lycopene β-cyclase; BHY, β-carotene hydrolase; GjCCD4a and CsCCD2, carotenoid cleavage dioxygenase; GjALDH and CsALDH3l1, aldehyde dehydrogenase; GjUGT74F8, GjUGT94E13, CsUGT74AD1, and UGT709G1, UDP-glucosyltransferase.
